Ortholog: 2-(S-pantetheinyl)-carbapenam-3-carboxylate methyltransferase
KEGG ortholog K18537
Symbol: thnK
EC: 2.1.1.394

[Reactions catalysed]
  (2R,3R,5R)-2-(S-Pantetheinyl)-carbapenam-3-carboxylate + 2 S-Adenosyl-L-methionine + Reduced acceptor <=> (2R,3R,5S,6R)-6-(Methyl)-2-(S-pantetheinyl)-carbapenam-3-carboxylate + S-Adenosyl-L-homocysteine + 5'-Deoxyadenosine + L-Methionine + Acceptor (R13357)
  (2R,3R,5S,6R)-6-(Methyl)-2-(S-pantetheinyl)-carbapenam-3-carboxylate + 2 S-Adenosyl-L-methionine + Reduced acceptor <=> (2R,3R,5S,6R)-6-(Ethyl)-2-(S-pantetheinyl)-carbapenam-3-carboxylate + S-Adenosyl-L-homocysteine + 5'-Deoxyadenosine + L-Methionine + Acceptor (R13358)

[Pathways]
  Carbapenem biosynthesis (map00332)
  Biosynthesis of secondary metabolites (map01110)

[Functional classification]
  Enzymes > 2. Transferases > 2.1  Transferring one-carbon groups > 2.1.1  Methyltransferases > 2.1.1.394  2-(S-pantetheinyl)-carbapenam-3-carboxylate methyltransferase

[Cross-references]
  COG: COG1032

[References]
  Rodriguez M et al. Mutational analysis of the thienamycin biosynthetic gene cluster from Streptomyces cattleya. Antimicrob Agents Chemother 55:1638-49 (2011) doi:10.1128/AAC.01366-10
  Nunez LE et al. The biosynthetic gene cluster for the beta-lactam carbapenem thienamycin in Streptomyces cattleya. Chem Biol 10:301-11 (2003) doi:10.1016/S1074-5521(03)00069-3
  Sinner EK and Townsend CA. Purification and characterization of sequential cobalamin-dependent radical SAM methylases ThnK and TokK in carbapenem beta-lactam antibiotic biosynthesis. Methods Enzymol 669:29-44 (2022) doi:10.1016/bs.mie.2021.09.014
